Left side:
- dGMP [2'-deoxyguanosine 5'-monophosphate(2−)] (inside): CHEBI:57673; formula C10H12N5O7P, charge -2; SMILES Nc1nc2c(ncn2[C@H]2C[C@H](O)[C@@H](COP(=O)([O-])[O-])O2)c(=O)[nH]1
- CTP [CTP(4−)] (outside): CHEBI:37563; formula C9H12N3O14P3, charge -4; SMILES Nc1ccn([C@@H]2O[C@H](COP(=O)([O-])OP(=O)([O-])OP(=O)([O-])[O-])[C@@H](O)[C@H]2O)c(=O)n1
Right side:
- dGMP [2'-deoxyguanosine 5'-monophosphate(2−)] (outside): CHEBI:57673; formula C10H12N5O7P, charge -2; SMILES Nc1nc2c(ncn2[C@H]2C[C@H](O)[C@@H](COP(=O)([O-])[O-])O2)c(=O)[nH]1
- CTP [CTP(4−)] (inside): CHEBI:37563; formula C9H12N3O14P3, charge -4; SMILES Nc1ccn([C@@H]2O[C@H](COP(=O)([O-])OP(=O)([O-])OP(=O)([O-])[O-])[C@@H](O)[C@H]2O)c(=O)n1
Reaction SMILES (left to right): NC1=NC2=C(N=CN2[C@H]2C[C@H](O)[C@@H](COP(=O)([O-])[O-])O2)C(=O)N1.NC1=NC(=O)N([C@@H]2O[C@H](COP(=O)([O-])OP(=O)([O-])OP(=O)([O-])[O-])[C@@H](O)[C@H]2O)C=C1>>NC1=NC2=C(N=CN2[C@H]2C[C@H](O)[C@@H](COP(=O)([O-])[O-])O2)C(=O)N1.NC1=NC(=O)N([C@@H]2O[C@H](COP(=O)([O-])OP(=O)([O-])OP(=O)([O-])[O-])[C@@H](O)[C@H]2O)C=C1
Status: approved, transport across a membrane, chemically balanced.

Enzymes curated in Swiss-Prot (2 proteins, 2 organisms):
- Homo sapiens (Human): SLC25A36, Solute carrier family 25 member 36 (Q96CQ1; experimental; PMID:25320081)
- Mus musculus (Mouse): Slc25a36, Solute carrier family 25 member 36 (Q922G0; by similarity)

Literature: PMID:25320081

These participants make up RHEA:73635: dGMP(in) + CTP(out) = dGMP(out) + CTP(in)
